# Comp
Organism: Rattus norvegicus
Protein name: Cartilage oligomeric matrix protein

Receptors in cell-cell communication lists:
1. Cd36 (Platelet glycoprotein 4): listed by ConnectomeDB2025; inferred from the human pair; PMID 30231922
2. Cd47 (Leukocyte surface antigen CD47): listed by ConnectomeDB2025; inferred from the human pair; PMID 20033473
3. Itga7 (Integrin alpha-7): listed by ConnectomeDB2025; PMID 20019333
4. Itgav: listed by ConnectomeDB2025; inferred from the human pair; PMID 20033473
5. Itgb3 (Integrin beta-3): listed by ConnectomeDB2025; inferred from the human pair; PMID 20033473
6. Notch1 (Neurogenic locus notch homolog protein 1): listed by ConnectomeDB2025; inferred from the human pair; PMID 29981303